Regulation of mTORC1 mTORC1 is a multiprotein complex composed of Raptor, mLST8, PRAS40, and FKBP38 and regulates protein synthesis and cell growth by phosphorylating S6K1 and 4EBP1
Mechanisms of amino acid sensing in mTOR signaling pathway. Eunjung Kim. Nutr Res Pract. 2009 Spring;3(1):64-71. PMC2788159, Fig. 1

Regulation of mTORC1 mTORC1 is a multiprotein complex composed of Raptor, mLST8, PRAS40, and FKBP38 and regulates protein synthesis and cell growth by phosphorylating S6K1 and 4EBP1. Rheb directly binds and activates mTOR kinase. GTP-bound active Rheb sequesters FKBP38 which otherwise binds and inhibits mTORC1. TSC1/2 heterodimer converts Rheb from GTP-bound active to GDP-bound inactive form. In Drosophila, TCTP was identified as Rheb GEF. mTORC1 activity is precisely coordinated by growth factors such as insulin or insulin-like growth factor and nutrients. Insulin binding to insulin receptor recruits IRS and subsequently activates PI3K and PDK1. PDK1 then phosphorylates and activates Akt which in turn phosphorylates two negative regulators of mTORC1, TSC2 and PRAS40, and relieves their inhibitory function. Amino acids stimulation does not phosphorylate Akt, however, strongly phosphorylates S6K and 4EBP1 in the absence of insulin stimulation. Recently three proteins, Rag, Vps34, and MAP4K3, have been presented as putative intracellular amino acid sensors. Each protein activates mTORC1 by distinctive mechanism. On the other hand, activated S6K1 phosphorylates and degrades IRS by negative feedback inhibition which in turn inhibits PI3K and mTORC1 signaling pathway (for details, see text). IRS: insulin receptor substrate; PI3K: phosphatidylinositol 3 phosphate kinase; PDK1: 3-phosphoinositide-dependent protein kinase1; Note: uncertain pathway is delineated as dashed line.

Possible Homo sapiens genes, matched automatically to the figure's text: PDK1, TSC2, TSC1, RHEB, MTOR, EIF4E
